Progression and environmental sensitivity of C
Physiological Starvation Promotes Caenorhabditis elegans Vulval Induction. Stéphanie Grimbert, et al. G3 (Bethesda). 2018 Sep;8(9):3069-3081. PMC6118308, Figure 1

Progression and environmental sensitivity of C. elegans vulval cell fate patterning. (A) A subset of six Pn.p cells (P3.p to P8.p) acquires competence to form vulval tissue through the expression of LIN-39; however, usually only P5.p, P6.p and P7.p adopt vulval cell fates in a stereotypical 2°-1°-2° pattern. The remaining competent cells, P4.p and P8.p, adopt a non-vulval 3° fate, while P3.p may either adopt a 3° fate or a 4° fate, also referred to as F(fused) fate. The induction of vulval cell fates is generated by the cross-talk of EGF-Ras-MAPK and Delta-Notch signaling pathways. Distinct vulval cell divisions according to cell fate occur during the L3 stage and generate 22 vulval cells. (B) The anchor cell (AC) releases the LIN-3 inductive signal. LIN-3 acts as a morphogen, with P6.p receiving the highest level of LIN-3 causing it to adopt a 1° Cell fate (blue). The expression of the Delta ligands in P6.p activates the Delta-Notch pathway in its neighbors, P5.p and P7.p. This activation causes them to adopt a 2° fate (red) and represses the primary fate. A switch from the canonical LET-60/Ras-LIN-45/Raf pathway to a LET-60/Ras-RGL-1-RAL-1 signaling pathway can also promote the 2° Cell fate in P5.p and P7.p (not detailed). (C) Schematic representation of previously reported environmental and physiological inputs affecting C. elegans vulval induction (for details, see introduction). For effects of high temperature on vulval induction, note that found that 25°C culture had a positive effect on vulval induction (e.g., suppression of diverse Vul mutants) whereas found that 30°C consistently caused hypoinduced wild type animals.

Possible Homo sapiens genes, matched automatically to the figure's text: PNP, EML1, HOXB5, EGF, EGFR, GRB2, INSR, PTEN, CTNNB1
